A KEGG ortholog group

Functional classification:
* KEGG Orthology (KO) > Not Included in Pathway or Brite > Unclassified: genetic information processing > Viral proteins

This ortholog is Aeromonas phage nuclease.
KEGG ortholog K27722
